Automatic matches of the figure's words to Homo sapiens gene names (unchecked): EGFR, DOCK11, AGAP2, ARF1

Caption: Schematic representation for DOCK11 and its partner AGAP2 regulating ARF1 activity to facilitate HBV retrograde trafficking. HBV typically enters cells via the canonical retrograde trafficking route, involving initial binding to the NTCP receptor, followed by encapsulation of the virus-receptor complex within early endosomes. Subsequently, the complex is transported to late endosomes and lysosomes, where viral particles are exposed to lysosomal enzymes. Notably, capsid proteins, including the viral genome, evade lysosomal degradation and may enter the nucleus [42]. Additionally, we have uncovered a non-canonical retrograde trafficking route from early endosomes to the trans-Golgi network and endoplasmic reticulum, which facilitates HBV entry into the nucleus. Importantly, DOCK11 and its partner AGAP2 are implicated in regulating ARF1 activity to facilitate this HBV retrograde trafficking pathway [20]
Paper: Roles Played by DOCK11, a Guanine Nucleotide Exchange Factor, in HBV Entry and Persistence in Hepatocytes. Ying-Yi Li, et al. Viruses. 2024 May;16(5). PMC11125634, F3
Pathway figure: Schematic representation for DOCK11 and its partner AGAP2 regulating ARF1 activity to facilitate HBV retrograde trafficking
